Organism: Homo sapiens
Assembly: Hetero-oligomer

Components:
1. the complex Fibrin complex (CPX-6225)

All protein subunits: FGA, FGB, FGG
Disease: Familial afibrinogenemia [MONDO:0008737]: a coagulation disorder characterized by bleeding symptoms due to a complete absence of circulating fibrinogen.; Familial dysfibrinogenemia [MONDO:0014452]: a coagulation disorder characterized by a bleeding tendency due to a functional anomaly of circulating fibrinogen.
Reactome: R-HSA-139933, R-HSA-139934
PDB structures: 3ghg, 3bvh
Evidence: physical interaction evidence used in manual assertion (ECO:0000353); intact:EBI-15688007
References: PMID 16846481, PMID 19296670, PMID 12524220, PMID 18294856, PMID 12356313

Complex: Fibrin clot
Complex Portal accession: CPX-6230
Also called: Fibrin oligomer; Fibrin clot; Fibrin matrix

Glycoprotein complex that forms fibrin clots as the last step of the coagulation pathway. Fibrinogen heterohexamers (CPX-1922) are activated by minor proteolysis of alpha and beta chains by alpha-thrombin complex (CPX-6222) to form so-called fibrin monomers (CPX-6225). Fibrin clot (this complex) formation is catalysed by factor XIIIa (CPX-6231). Clots are dissolved mainly by the proteolytic action of plasmin (P00747).

Properties: The basic unit of a fibrin clot is formed from two alpha-beta-gamma fibrinogen heterotrimers that are linked to each other by 29 disulfide bonds in a molecule with bilateral symmetry. The 2 heterotrimers are in a head to head conformation with the N-termini in a small central domain. Alpha-thrombin removes small peptides from the amino termini of the alpha and beta chains, exposing sets of "knobs" that interact noncovalently with ever-present "holes" on neighbouring molecules to form oligomers termed protofibrils. As polymerization progresses, factor XIIIa (CPX-6231) incorporates covalent cross-links, initially between the carboxy-terminal segments of gamma chains, but eventually also including alpha chains.

Gene Ontology: fibrinogen complex (GO:0005577); extracellular space (GO:0005615); blood coagulation, fibrin clot formation (GO:0072378); extracellular matrix structural constituent (GO:0005201); calcium ion binding (GO:0005509)